OptFlux repository model iMA871: Formic acid
Organism: an organism that the file does not name
3 reactions and 3 genes.

1. Formaldehyde dehydrogenase (60), EC 1.2.1.46
   H2O_H2O + Formaldehyde_CH2O + NAD(+)_C21H27N7O14P2 ⇌ NADH_C21H29N7O14P2 + Formate_CH2O2  (cytoplasm)
   Genes: g44975

2. Formate oxidase (61), EC 1.2.1.2
   Oxygen_O2 + Formate_CH2O2 → Hydrogen peroxide_H2O2 + CO2_CO2  (cytoplasm)
   Genes: g124156

3. Formaldehyde dehydrogenase (glutathione) (62), EC 1.2.1.1
   Formaldehyde_CH2O + Glutathione_C10H17N3O6S + NAD(+)_C21H27N7O14P2 ⇌ NADH_C21H29N7O14P2 + S-Formylglutathione_C11H17N3O7S  (cytoplasm)
   Genes: g173994